EHHADH: pathway-derived functional interactions
Reactome functional interaction network. Organism: Homo sapiens.

- EHHADH is acted on by [expression control] JUN, SMAD1, STAT3.
- EHHADH is functionally linked, without direction, to [same complex, shared input] EIF2AK2, IRAK1, LY96, MYD88, PEX10, PEX12, PEX13, PEX14, PEX2, PEX5, TIRAP, TOLLIP.
- EHHADH is functionally linked, without direction, to [same complex] CD14.